RHEA:45916: 12-hydroxyoctadecanoyl-CoA + 3 malonyl-CoA + 3 H(+) = 4-hydroxy-6-(13-hydroxy-2-oxononadecyl)pyran-2-one + 3 CO2 + 4 CoA

Left side:
- 12-hydroxyoctadecanoyl-CoA [12-hydroxyoctadecanoyl-CoA(4−)]: CHEBI:84202; formula C39H66N7O18P3S, charge -4; SMILES CCCCCCC(O)CCCCCCCCCCC(=O)SCCNC(=O)CCNC(=O)[C@H](O)C(C)(C)COP(=O)([O-])OP(=O)([O-])OC[C@H]1O[C@@H](n2cnc3c(N)ncnc32)[C@H](O)[C@@H]1OP(=O)([O-])[O-]
- 3 x malonyl-CoA [malonyl-CoA(5−)]: CHEBI:57384; formula C24H33N7O19P3S, charge -5; SMILES CC(C)(COP(=O)([O-])OP(=O)([O-])OC[C@H]1O[C@@H](n2cnc3c(N)ncnc32)[C@H](O)[C@@H]1OP(=O)([O-])[O-])[C@@H](O)C(=O)NCCC(=O)NCCSC(=O)CC(=O)[O-]
- 3 x H(+) [hydron]: CHEBI:15378; formula H, charge 1; SMILES [H+]
Right side:
- 4-hydroxy-6-(13-hydroxy-2-oxononadecyl)pyran-2-one: CHEBI:85490; formula C24H40O5, charge 0; SMILES CCCCCCC(O)CCCCCCCCCCC(=O)Cc1cc(O)cc(=O)o1
- 3 x CO2 [carbon dioxide]: CHEBI:16526; formula CO2, charge 0; SMILES O=C=O
- 4 x CoA [coenzyme A(4−)]: CHEBI:57287; formula C21H32N7O16P3S, charge -4; SMILES CC(C)(COP(=O)([O-])OP(=O)([O-])OC[C@H]1O[C@@H](n2cnc3c(N)ncnc32)[C@H](O)[C@@H]1OP(=O)([O-])[O-])[C@@H](O)C(=O)NCCC(=O)NCCS
Reaction SMILES (left to right): CCCCCCC(O)CCCCCCCCCCC(=O)SCCNC(=O)CCNC(=O)[C@H](O)C(C)(C)COP(=O)([O-])OP(=O)([O-])OC[C@H]1O[C@@H](N2C=NC3=C2N=CN=C3N)[C@H](O)[C@@H]1OP(=O)([O-])[O-].CC(C)(COP(=O)([O-])OP(=O)([O-])OC[C@H]1O[C@@H](N2C=NC3=C2N=CN=C3N)[C@H](O)[C@@H]1OP(=O)([O-])[O-])[C@@H](O)C(=O)NCCC(=O)NCCSC(=O)CC(=O)[O-].CC(C)(COP(=O)([O-])OP(=O)([O-])OC[C@H]1O[C@@H](N2C=NC3=C2N=CN=C3N)[C@H](O)[C@@H]1OP(=O)([O-])[O-])[C@@H](O)C(=O)NCCC(=O)NCCSC(=O)CC(=O)[O-].CC(C)(COP(=O)([O-])OP(=O)([O-])OC[C@H]1O[C@@H](N2C=NC3=C2N=CN=C3N)[C@H](O)[C@@H]1OP(=O)([O-])[O-])[C@@H](O)C(=O)NCCC(=O)NCCSC(=O)CC(=O)[O-].[H+].[H+].[H+]>>CCCCCCC(O)CCCCCCCCCCC(=O)CC1=CC(O)=CC(=O)O1.O=C=O.O=C=O.O=C=O.CC(C)(COP(=O)([O-])OP(=O)([O-])OC[C@H]1O[C@@H](N2C=NC3=C2N=CN=C3N)[C@H](O)[C@@H]1OP(=O)([O-])[O-])[C@@H](O)C(=O)NCCC(=O)NCCS.CC(C)(COP(=O)([O-])OP(=O)([O-])OC[C@H]1O[C@@H](N2C=NC3=C2N=CN=C3N)[C@H](O)[C@@H]1OP(=O)([O-])[O-])[C@@H](O)C(=O)NCCC(=O)NCCS.CC(C)(COP(=O)([O-])OP(=O)([O-])OC[C@H]1O[C@@H](N2C=NC3=C2N=CN=C3N)[C@H](O)[C@@H]1OP(=O)([O-])[O-])[C@@H](O)C(=O)NCCC(=O)NCCS.CC(C)(COP(=O)([O-])OP(=O)([O-])OC[C@H]1O[C@@H](N2C=NC3=C2N=CN=C3N)[C@H](O)[C@@H]1OP(=O)([O-])[O-])[C@@H](O)C(=O)NCCC(=O)NCCS
Status: approved, chemically balanced.

Enzymes curated in Swiss-Prot (1 proteins, 1 organisms):
- Mycobacterium tuberculosis (strain ATCC 25618 / H37Rv): pks18, Alpha-pyrone synthesis polyketide synthase-like Pks18 (P9WPF1; physiological direction left-to-right; experimental; PMID:15984864)

Literature: PMID:15984864
